Curated model of A. baumannii ATCC 19606 (BioModels MODEL2406250008): Butirosin and neomycin biosynthesis; rn00740 Riboflavin metabolism; rn01100 Metabolic pathways
Organism: Acinetobacter baumannii ATCC 19606 = CIP 70.34 = JCM 6841
1 reaction and 1 gene.

1. FMNH2:NADP+ oxidoreductase (R05706), EC 1.5.1.38, 1.5.1.39, 1.5.1.-
   NADP+ + Reduced FMN <=> NADPH + FMN + H+  (cytoplasm)
   Genes: PROKKA_01203